An enzyme

Reaction:
* L-threonate + NAD+ = 2-dehydro-L-erythronate + NADH + H+

Substrates:
* L-threonate; NAD+

Products:
* 2-dehydro-L-erythronate; NADH; H+

The enzyme described above: L-threonate 2-dehydrogenase
EC 1.1.1.411
Class: Oxidoreductases > Acting on the CH-OH group of donors > With NAD+ or NADP+ as acceptor
Systematic name: L-threonate:NAD+ 2-oxidoreductase
Also called: ltnD (gene name)

Comment:
* The enzyme, characterized from bacteria, is involved in L-threonate catabolism.

Orthologs:
* L-threonate 2-dehydrogenase (ltnD, K08319): E. coli ygbJ

History:
* EC 1.1.1.411 created 2017

References:
* Zhang X et al. Assignment of function to a domain of unknown function: DUF1537 is a new kinase family in catabolic pathways for acid sugars. Proc Natl Acad Sci U S A 113:E4161-9 (2016) PMID:27402745
